SLC30A1 (Homo sapiens): relations recorded in HumanCyc
The pairs below are inferred automatically from reactions and complexes. Any citations are for those, not for the pair itself.

SLC30A1 controls transport of the chemical zinc(2+) [PMID 10364181, 10610721, 10681536, 11301334, 12032886, 12068297 and 11 more].